GABBR1 (gamma-aminobutyric acid (GABA) B receptor, 1)
Signalling relations curated in SPIKE. Organism: Homo sapiens.

- Member of: GLUTAMATE receptors (family)
- Interacts with: ABL1 [PMID 17474147]; MTTP [PMID 17474147]; NSF [PMID 16724110]; NCK1 [PMID 17474147]; GRB2 [PMID 17474147]; CRK [PMID 17474147]; FYN [PMID 17474147]; PIK3R1 [PMID 17474147]; CHFR (IP) [PMID 16169070]; AHSA1 [PMID 17474147]; SLK [PMID 17474147]; GABBR2 (IP) [PMID 16724110]